Organism: Homo sapiens

Regulation collected from pathway and interaction resources:
- AR (Androgen receptor) regulates transcription of [this gene product] [HTRIdb; PMID 20610535]
- FOXP3 (Forkhead box protein P3) regulates transcription of [this gene product] [HTRIdb; PMID 20554955]
- Binding partners, no direction known: AP1G1 [HINT, HuRI, IntAct; PMID 33961781, 32296183]; AP1S3 [HINT, HuRI, IntAct; PMID 33961781, 25416956]; AP2A2 [HINT, HuRI, IntAct; PMID 33961781, 32296183]; AP2S1 [HINT, HuRI, IntAct; PMID 33961781, 35271311, 25416956, 29892012, 32296183]; EIF3C [HPRD, SPIKE; PMID 16169070]; UNC119 [HPRD, SPIKE; PMID 16169070]

Intercellular roles and location: intracellular

Target: AAGAB
Identifier: Q6PD74
Protein name: Alpha- and gamma-adaptin-binding protein p34